Left side:
- L-glycero-L-galacto-octuluronate-1-phosphate: CHEBI:146211; formula C8H12O12P, charge -3; SMILES O=C(COP(=O)([O-])[O-])[C@@H](O)[C@H](O)[C@H](O)[C@@H](O)[C@@H](O)C(=O)[O-]
Right side:
- aldehydo-L-arabinuronate [L-arabinuronate]: CHEBI:149672; formula C5H7O6, charge -1; SMILES O=C[C@H](O)[C@@H](O)[C@@H](O)C(=O)[O-]
- dihydroxyacetone phosphate [glycerone phosphate(2−)]: CHEBI:57642; formula C3H5O6P, charge -2; SMILES O=C(CO)COP(=O)([O-])[O-]
Reaction SMILES (left to right): O=C(COP(=O)([O-])[O-])[C@@H](O)[C@H](O)[C@H](O)[C@@H](O)[C@@H](O)C(=O)[O-]>>[H]C(=O)[C@H](O)[C@@H](O)[C@@H](O)C(=O)[O-].O=C(CO)COP(=O)([O-])[O-]
Status: approved, chemically balanced.

Enzymes curated in Swiss-Prot (1 proteins, 1 organisms):
- Escherichia coli (strain K12): ydjI, L-glycero-L-galacto-octuluronate-1-phosphate aldolase (P77704; experimental; PMID:31322866)

Literature: PMID:31322866

These participants make up RHEA:84423: L-glycero-L-galacto-octuluronate-1-phosphate = aldehydo-L-arabinuronate + dihydroxyacetone phosphate
Cross-references: EcoCyc RXN-21532; MetaCyc RXN-21532
